Organism: Yersinia pestis KIM
Source: RegPrecise 3
Regulator type: Transcription factor
Regulation mode: repressor
Size: 4 genes in 4 operons
Method: comparative genomics reconstruction; positions are relative to the first gene's start codon

Regulated operons:
- fabB. Site: GGCGTACAACTGTACGCT at -67 (score 6.3). Genes: fabB (y1591): 3-oxoacyl-[acyl-carrier-protein] synthase I.
- fabA. Site: AGCGTACAGCTGTACGCT at -56 (score 6.3). Genes: fabA (y2740): 3-hydroxydecanoyl-[acyl-carrier-protein] dehydratase.
- lcfH. Site: AGTGAACACCTGTACGCT at -84 (score 5.8). Genes: lcfH (y3641): putative long-chain-fatty-acid--CoA ligase.
- hyIII. Site: AGCGTACAGGTGTACACT at -121 (score 5.9). Genes: hyIII (y3285): COG1272: Predicted membrane protein, hemolysin III homolog.

Regulon: FabR regulon
Biological process: Fatty acid biosynthesis
Effector: Unsaturated acyl-ACP; Unsaturated acyl-CoA
Regulator family: TetR
Regulator locus tag: y0322
Regulog: FabR - Enterobacteriales
